Sodium molybdate
KEGG compound C15455
Also called: Sodium molybdate(VI)

## Properties
* Formula: Na2MoO4
* Exact mass: 207.8646
* Mol weight: 205.93

## Cross-references
* CAS: 7631-95-0
* PubChem: 17396452
* NIKKAJI: J44.064G
